L-arabinan degradation in Cellvibrio japonicus (strain Ueda107) (Pseudomonas fluorescens subsp. cellulosa)

Class: Glycan metabolism

Member: Extracellular exo-alpha-(1->5)-L-arabinofuranosidase ArbA, gene arbA, UniProt P95470, EC 3.2.1.55
  Hydrolysis of terminal non-reducing alpha-L-arabinofuranoside residues in alpha-L-arabinosides. PMID:15708971, PMID:9163351
  Location: Secreted
  Function: Involved in the degradation of arabinan and is a key enzyme in the complete degradation of the plant cell wall. Catalyzes the cleavage of the terminal alpha-(1->5)-arabinofuranosyl bonds of linear arabinan and carboxymethylarabinan to produce almost exclusively arabinotriose.
